One subsystem of Bordbar2011_HumanErythrocyte_MetabolicNetwork (BioModels MODEL1106080000), a genome-scale metabolic model of Homo sapiens: 4 reactions and 1 gene.

1. fatty-acid--CoA ligase (hexadecanoate), EC 6.2.1.3
   ATP + CoA + Hexadecanoate (n-C16:0) <=> AMP + Palmitoyl-CoA (n-C16:0CoA) + Diphosphate  (cytoplasm)
   Genes: Acsl1.1

2. fatty-acid--CoA ligase (octadecenoate)
   ATP + CoA + octadecenoate (n-C18:1) <=> AMP + Octadecenoyl-CoA (n-C18:1CoA) + Diphosphate  (cytoplasm)
   Genes: Acsl1.1

3. fatty-acid--CoA ligase, EC 6.2.1.3
   ATP + CoA + linoleic acid (all cis C18:2) n-6 <=> AMP + linoleic coenzyme A + Diphosphate  (cytoplasm)
   Genes: Acsl1.1

4. carnitine transferase
   CoA + Linoleyl carnitine => L-Carnitine + linoleic coenzyme A  (cytoplasm)
   Genes: Acsl1.1

Subsystem: Fatty acid activation